# DOCK8
Organism: Homo sapiens
Identifier: Q8NF50
Protein name: Dedicator of cytokinesis protein 8

Regulation collected from pathway and interaction resources:
1. MYC (Myc proto-oncogene protein) inhibits DOCK8 [SPIKE; PMID 17093053]
2. PRKCA (Protein kinase C alpha type) inhibits DOCK8 [PhosphoSite, SIGNOR; PMID 28028151]
3. AR (Androgen receptor) regulates transcription of DOCK8 [HTRIdb; PMID 20610535]
4. FOXP3 (Forkhead box protein P3) regulates transcription of DOCK8 [HTRIdb; PMID 20554955]
5. Small molecules without a cited paper, each acts on DOCK8: 60750 [CancerDrugsDB]
6. Phosphorylation at Ser2077 by PRKCA [PhosphoSite]
7. Phosphorylation at Ser2082 by PRKCA [PhosphoSite]
8. Phosphorylation at Ser2087 by PRKCA [PhosphoSite]
9. Binding partners, no direction known: LRCH1 [HINT, IntAct; PMID 24255178, 33961781, 31515488]; LRCH2 [HINT, IntAct; PMID 24255178, 32203420, 33961781]; RAC1 [HPRD, SPIKE; PMID 15304341, 16189514]

Intercellular roles and location: intracellular, plasma membrane, transmembrane